Amer2 (MGI:MGI:1919375)
Organism: Mus musculus
Type: Gene Ontology causal activity model

Annotated activities:
- Amer2 has protein binding; input Tfg [physical interaction: PMID 11591653]